Caption: Schematic view of the possible mechanisms by which GLM modulates intestinal epithelial proliferation and alters EBF in mice receiving TPN. TPN administration leads to significant alterations in a series of luminal sensing–associated molecules, including T1Rs, mGluRs, Gα, and transporters in the intestinal mucosa. This disturbance of luminal sensing machinery may contribute to the development of mucosal atrophy and loss of intestinal EBF during TPN treatment. Luminal GLM supplementation stimulates the expression of GPCRs, such as T1R3, mGluR5, and the G-protein subunit Gα, thereby reactivating the luminal sensing signaling pathways that are down-regulated by TPN. Subsequently, GLM promotes IEC proliferation in TPN mice through activating the pAkt/mTOR signaling pathway, which may be initiated via some presently poorly characterized TRs localized on small-bowel enteroendocrine cells (, ). In addition, GLM supplementation leads to a decline in circulating plasma GLP-2 levels in TPN mice, suggesting that the proproliferative effect of GLM on TPN mice is independent of GLP-2 release. As well, by inhibiting the expression of the TJ protein occludin in IECs, GLM may lead to a partial loss of EBF in TPN mice. Of note, T1R3 and mGluR5 appear to have distinct functions in EBF regulation by GLM, whereby stimulation of T1R3 by GLM promotes barrier function, whereas mGluR5 may participate in GLM-induced epithelial barrier dysfunction in TPN mice. In addition, GLM could improve the transportation of luminal nutrients across the epithelium, which is normally down-regulated with TPN, by stimulating the expression of multiple transporters such as EAAT2, EAAT3, and SGLT-1.
Paper: Glutamate prevents intestinal atrophy via luminal nutrient sensing in a mouse model of total parenteral nutrition. Weidong Xiao, et al. FASEB J. 2014 May;28(5):2073-2087. PMC3986837, F8
Pathway figure: Schematic view of the possible mechanisms by which GLM modulates intestinal epithelial proliferation and alters EBF in mice receiving TPN
